Organism: Homo sapiens

Regulation collected from pathway and interaction resources:
PDPK1 (3-phosphoinositide-dependent protein kinase 1) activates [this gene product] [ACSN, HPRD, HPRD-phos, NCI-PID, PhosphoPoint, PhosphoSite, REACH, RLIMS-P, Reactome, SIGNOR, SignaLink3, Sparser, Wang, dbPTM, iPTMnet, phosphoELM; PMID 15718470, 19203586, 12048203, 9374542, 9512493, 10822383, 10679787, 11134526, 15191648, 15743829, 24169049, 26491696, 26937223, 28589878, 34419139, 23331499, 12434148, 15890450, 20059950]
PPP2CA (Serine/threonine-protein phosphatase 2A catalytic subunit alpha isoform) inhibits [this gene product] [ACSN, SIGNOR; PMID 10026142, 10995457, 16406523, 16680151, 18039929, 18042541, 18559511, 18588945, 19216069, 20452955, 15367694, 18160256]
PPP2CB (Serine/threonine-protein phosphatase 2A catalytic subunit beta isoform) inhibits [this gene product] [ACSN, SIGNOR; PMID 10026142, 10995457, 16406523, 16680151, 18039929, 18042541, 18559511, 18588945, 19216069, 20452955, 8650155]
AKT1 (RAC-alpha serine/threonine-protein kinase) inhibits [this gene product] [HPRD, IntAct, Wang; PMID 11278835, 11445557, 11546794, 12149249, 12176337, 14500673, 9736715, 28514442, 33961781]
INS (Insulin) activates [this gene product] [REACH, Sparser, Wang; PMID 20041157, 20338882, 22307032, 23801578, 23832510, 24725432, 25304263, 30179516]
MTOR (Serine/threonine-protein kinase mTOR) activates [this gene product] [ACSN, REACH, Sparser, Wang; PMID 15718470, 17277771, 17517883, 18372248, 19203586, 20338882, 26491696, 27418134]
MLST8 (Target of rapamycin complex subunit LST8) acts on [this gene product] [ACSN; PMID 15718470, 17277771, 17517883, 18372248, 19203586]
PHLPP1 (PH domain leucine-rich repeat-containing protein phosphatase 1) inhibits [this gene product] [DEPOD, InnateDB, Kinexus, REACH, Reactome, SIGNOR; PMID 17386267, 19261608, 11507039, 20576936, 15808505]
MTCP1 (Protein p13 MTCP-1) activates [this gene product] [HPRD, InnateDB, SIGNOR; PMID 11707444, 15169787, 10983986]
TCL1A (T-cell leukemia/lymphoma protein 1A) activates [this gene product] [HINT, HPRD, InnateDB, Lit-BM-17, SIGNOR, SPIKE; PMID 10983986, 11707444, 15169787]
HSP90AA1 (Heat shock protein HSP 90-alpha) inhibits [this gene product] [ACSN, HPRD; PMID 12176997, 11988487]
HSP90AB1 (Heat shock protein HSP 90-beta) inhibits [this gene product] [ACSN, Lit-BM-17; PMID 12176997, 22939624]
ILK (Scaffold protein ILK) activates [this gene product] [Kinexus, REACH, SIGNOR, Sparser, Wang; PMID 11507039, 19460343]
PDK1 ([Pyruvate dehydrogenase (acetyl-transferring)] kinase isozyme 1, mitochondrial) activates [this gene product] [HPRD, InnateDB, Kinexus, PhosphoSite, SIGNOR, Wang, iPTMnet, phosphoELM; PMID 9512493, 15068796]
PHLPP2 (PH domain leucine-rich repeat-containing protein phosphatase 2) inhibits [this gene product] [DEPOD, InnateDB, Reactome, SIGNOR; PMID 17386267, 19261608]
PRKCZ (Protein kinase C zeta type) activates [this gene product] [InnateDB, SIGNOR; PMID 18353613, 9512493]
PRKDC (DNA-dependent protein kinase catalytic subunit) acts on [this gene product] [BioGRID, HINT, iPTMnet; PMID 16221682, 15678105]
TCL1B (T-cell leukemia/lymphoma protein 1B) activates [this gene product] [HPRD, SIGNOR; PMID 10983986, 11707444]
TWIST1 (Twist-related protein 1) activates [this gene product] [ACSN, SPIKE; PMID 15640618, 17332325]
ACP1 (Low molecular weight phosphotyrosine protein phosphatase) inhibits [this gene product] [SIGNOR; PMID 17353188]
CSNK2A1 (Casein kinase II subunit alpha) acts on [this gene product] [PhosphoSite; PMID 24769357]
GNG12 (Guanine nucleotide-binding protein G(I)/G(S)/G(O) subunit gamma-12) activates [this gene product] [SIGNOR; PMID 16293724]
MAPK14 (Mitogen-activated protein kinase 14) acts on [this gene product] [SIGNOR; PMID 12181443]
NUDT3 (Diphosphoinositol polyphosphate phosphohydrolase 1) activates [this gene product] [SIGNOR; PMID 10983986]
PIK3CA (Phosphatidylinositol 4,5-bisphosphate 3-kinase catalytic subunit alpha isoform) activates [this gene product] [REACH, Wang; PMID 23888070]
PRKDC+XRCC6 complex activates [this gene product] [SPIKE; PMID 18505846]
TRIM13 (E3 ubiquitin-protein ligase TRIM13) inhibits [this gene product] [SIGNOR; PMID 21333377]
Signalling regulators without a cited paper, each activates [this gene product]: GRB14, INSR, PIK3CB, PIK3CD, PIK3CG, PIK3R1, PIK3R2, PIK3R3, PIK3R5 [Wang]
Signalling regulators without a cited paper, each inhibits [this gene product]: PTEN [Wang]
TWIST1 (Twist-related protein 1) induces transcription of [this gene product] [ExTRI, NTNU.Curated, TFe, TRRUST, DoRothEA confidence A; PMID 17332325, 18353781, 21876555, 22982861]
AR (Androgen receptor) regulates transcription of [this gene product] [HTRIdb; PMID 20610535]
CTNNB1 (Catenin beta-1) induces transcription of [this gene product] [Pavlidis2021; PMID 21636708]
E2F4 (Transcription factor E2F4) regulates transcription of [this gene product] [HTRIdb; PMID 17531812]
ESR1 (Estrogen receptor) induces transcription of [this gene product] [ExTRI, PAZAR, RegNetwork, TRED, DoRothEA confidence A; PMID 19933843]
NFKB1 (Nuclear factor NF-kappa-B p105 subunit) represses transcription of [this gene product] [TRRUST, DoRothEA confidence D; PMID 20514445]
PROX1 (Prospero homeobox protein 1) activates (majority of sources) or inhibits [this gene product] [ExTRI, TRRUST; PMID 22982861]
RELA (Transcription factor p65) represses transcription of [this gene product] [TRRUST, DoRothEA confidence D; PMID 20514445]
TCF7L2 (Transcription factor 7-like 2) induces transcription of [this gene product] [NTNU.Curated, Pavlidis2021; PMID 21636708]
hsa-miR-29a-3p targets the mRNA of [this gene product] [miRTarBase; PMID 24076586, 25428377, 26512921]
hsa-miR-184 targets the mRNA of [this gene product] [miRTarBase, miRecords, ncRDeathDB; PMID 20409325, 27418134]
hsa-miR-203a-3p targets the mRNA of [this gene product] [miRTarBase, ncRDeathDB; PMID 21354697, 21836020]
hsa-miR-29b targets the mRNA of [this gene product] [miRTarBase; PMID 25263462, 25428377]
hsa-miR-612 targets the mRNA of [this gene product] [miRTarBase; PMID 24704424, 26158514]
hsa-let-7b-5p targets the mRNA of [this gene product] [miRTarBase; PMID 25288334]
hsa-let-7g targets the mRNA of [this gene product] [miRTarBase; PMID 25288334]
hsa-miR-124-3p targets the mRNA of [this gene product] [miRTarBase; PMID 27175587]
hsa-miR-126 targets the mRNA of [this gene product] [miRTarBase; PMID 34320278]
hsa-miR-150 targets the mRNA of [this gene product] [ncRDeathDB; PMID 21502955]
hsa-miR-150-3p targets the mRNA of [this gene product] [ncRDeathDB; PMID 21502955]
hsa-miR-21 targets the mRNA of [this gene product] [miRTarBase; PMID 20048743]
hsa-miR-22-3p targets the mRNA of [this gene product] [miRTarBase; PMID 31802908]
hsa-miR-2861 targets the mRNA of [this gene product] [miRTarBase; PMID 27364926]
hsa-miR-29c targets the mRNA of [this gene product] [miRTarBase; PMID 25428377]
hsa-miR-302b targets the mRNA of [this gene product] [miRTarBase; PMID 24337067]
hsa-miR-625 targets the mRNA of [this gene product] [miRTarBase; PMID 33768461]
Small molecules without a cited paper, each acts on [this gene product]: 25227436, 6442177 [CancerDrugsDB]
Phosphorylation at Ser131 by CSNK2A1 [PhosphoSite]
Dephosphorylation at Thr309 by PPP2CA [SIGNOR; PMID 15367694, 18160256]
Phosphorylation at Thr309 by PDPK1 [HPRD, KEA, NCI-PID, PhosphoSite, REACH, RLIMS-P, Reactome, SIGNOR, Sparser, dbPTM, phosphoELM; PMID 12048203, 9374542, 9512493, 10679787, 11134526, 15191648, 15743829, 24169049, 26491696, 26937223, 28589878, 34419139, 12434148, 15890450, 20059950]; PPP2CA [SIGNOR; PMID 15367694, 18160256]; PRKCZ [SIGNOR; PMID 9512493]; PDK1 [HPRD, KEA, PhosphoSite, phosphoELM; PMID 9512493]
Dephosphorylation at Ser474 by PHLPP2 [DEPOD, SIGNOR; PMID 17386267, 19261608]; PPP2CA [SIGNOR; PMID 15367694, 18160256]; PHLPP1 [DEPOD, SIGNOR; PMID 17386267, 19261608]; ACP1 [SIGNOR; PMID 17353188]
Phosphorylation at Ser474 by PDPK1 [HPRD, KEA, REACH, Reactome, SIGNOR; PMID 12048203, 9374542, 10822383, 15743829, 34419139]; PHLPP1 [KEA, REACH, Reactome, SIGNOR; PMID 11507039, 19261608, 20576936]; ILK [KEA, REACH, SIGNOR, Sparser; PMID 11507039, 19460343]; PPP2CA [SIGNOR; PMID 15367694, 18160256]; PHLPP2 [Reactome, SIGNOR; PMID 19261608]; ACP1 [SIGNOR; PMID 17353188]; MAPK14 [SIGNOR; PMID 12181443]; PDK1 [HPRD, PhosphoSite, phosphoELM]
Binding partners, no direction known: [this gene product] [ELM, HINT, HPRD; PMID 12434148, 18800763, 19179070]; CASP3 [InnateDB, SPIKE; PMID 17544405]; SETDB1 [SPIKE; PMID 17577629]; ZFP36L1 [HINT, InnateDB; PMID 15538381, 17030608]

Intercellular roles and location: intracellular, plasma membrane, receptor
NetPath pathways: Androgen receptor (AR); Follicle-stimulating hormone (FSH); Receptor activator of nuclear factor kappa-B ligand (RANKL); TNF-related weak inducer of apoptosis (TWEAK); Tumor necrosis factor (TNF) alpha
SignaLink pathways: Receptor tyrosine kinase

Target: AKT2
Identifier: P31751
Protein name: RAC-beta serine/threonine-protein kinase